# 2-Propylsuccinic acid
KEGG compound C16657
Also called: 2-PSA

## Properties
* Formula: C7H12O4
* Exact mass: 160.0736
* Mol weight: 160.17

## Reactions
* 2-n-Propyl-4-oxopentanoic acid <=> 2-Propylsuccinic acid (R08333)

## Pathways
* Drug metabolism - cytochrome P450 (map00982)

## Cross-references
* PubChem: 51090981
* ChEBI: 80643
* J-GLOBAL: J135.629A
